Automatic matches of the figure's words to Homo sapiens gene names (unchecked): CPO, ERG, SMO, KLHL27, GRP

Caption: The plant terpenoid metabolic network and potential metabolons involved in the biosynthesis of specific compounds. The plastid and endoplasmic reticulum are highlighted in green and purple, respectively. The MVA pathway enzymes localized in peroxisomes and the cytosol are labeled in blue and orange, respectively. Individual enzymes are depicted as boxes and black arrows indicate metabolic fluxes. Confirmed and putative (with question mark) interactions of prenyltransferases with downstream enzymes forming metabolons are indicated by red arrows. The unknown transporter involved in IPP and DMAPP exchange between cytosol and plastid is shown in the plastid envelope membrane. Abbreviations: AACT, aceto-acetyl-CoA thiolase; CHLG, chlorophyll synthase; CMK, 4-(cytidine 5-diphospho)-2-C-methyl-D-erythritol kinase; CPQ, cucurbitadienol synthase; CSD, sterol C-3 dehydrogenase/C-4 decarboxylase; DMAPP, dimethylallyl diphosphate; DXR, 1-deoxy-D-xylulose 5-phosphate reductoisomerase; DXS, 1-deoxy-D-xylulose 5-phosphate synthase; FPPS, farnesyl diphosphate synthase; GA-3P, D-glyceraldehyde 3-phosphate; GGPPS, geranylgeranyl diphosphate synthase; GGR, geranylgeranyl reductase; GPPS, geranyl diphosphate synthase; GRP, GGPPS recruiting protein; HDR, (E)-4-hydroxy-3-methylbut-2-enyl diphosphate reductase; HDS, (E)-4-hydroxy-3-methylbut-2-enyl diphosphate synthase; HMGR, 3-hydroxy-3-methylglutaryl-CoA reductase; HMGS, 3-hydroxy-3-methylglutaryl-CoA synthase; IDI, isopentenyl diphosphate isomerase; IPP, isopentenyl diphosphate; LIL3; light-harvesting-like protein 3; MCT, 2-C-methyl-D-erythritol 4-phosphate cytidylyltransferase; MDD, mevalonate diphosphate decarboxylase; MDS, 2-C-methyl-D-erythritol 2,4-cyclodiphosphate synthase; MK, mevalonate kinase; PMK, phosphomevalonate kinase; PORB, protochlorophyllide oxidoreductase; PSY, phytoene synthase; SKR, sterol C-3 keto-reductase; SMO, sterol C-4 methyl oxidase; SPS, solanesyl diphosphate synthase; SQE, squalene epoxidase; SQS, squalene synthase; TPS, terpene synthases (including mono- and sesquiterpene synthases).
Paper: Another level of complex-ity: The role of metabolic channeling and metabolons in plant terpenoid metabolism. Michael Gutensohn, et al. Front Plant Sci. 2022;13:954083. PMC9399743, F1
Pathway figure: Another level of complex-ity: The role of metabolic channeling and metabolons in plant terpenoid metabolism
